EC 1.14.16.4: tryptophan 5-monooxygenase (BRENDA) (part 1 of 8)
Reaction: L-tryptophan + tetrahydrobiopterin + O2 = 5-hydroxy-L-tryptophan + 4a-hydroxytetrahydrobiopterin
Class: Oxidoreductases > Acting on paired donors, with incorporation or reduction of molecular oxygen > With reduced pteridine as one donor, and incorporation of one atom of oxygen into the other donor
Synonyms: hTPH2, indoleacetic acid-5-hydroxylase, L-tryptophan 5-hydroxylase, L-tryptophan hydroxylase, oxygenase, tryptophan 5-mono-, peripheral tryptophan hydroxylase, PTMO, putative tryptophan monooxygenase, TH2, TPH, TPH-1, TPH-2, TPH1, TPH2, TRpOH, tryptophan 5-hydroxylase, tryptophan 5-monooxygenase, tryptophan hydroxylase, tryptophan hydroxylase 1, tryptophan hydroxylase 2, tryptophan hydroxylase I, tryptophan hydroxylase isoform 1, tryptophan hydroxylase isoform 2, tryptophan hydroxylase isoform2, tryptophan hydroxylase type I, tryptophan hydroxylase-1, tryptophan hydroxylase-2, tryptophan-5-hydroxylase
BRENDA pathways: serotonin metabolism
KEGG pathways: Folate biosynthesis; Phenylalanine metabolism; Phenylalanine, tyrosine and tryptophan biosynthesis; Tryptophan metabolism
MetaCyc pathways: serotonin and melatonin biosynthesis

Protein in Homo sapiens: enzyme from a carcinoid tumor [Hosoda 1977]; studied in [Kowlessur 1999, McKinney 2001, Martinez 2001, Daubner 2002, Walther 2003a, Slominski 2003, McKinney 2005, McKinney 2004, Hasegawa 2005, Zhang 2006, Hong 2007, Calvo 2010, Matthes 2010, Rotberg 2013, Zhang 2016, Laurent 2017, Goldberg 2016b, Tidemand 2016, Petrassi 2017, Coyle 2016]; TPH1 (P17752) [Wang 2002, Gacek 2008, Kino 2009, Jin 2009, McKinney 2009]; TPH2 (Q8IWU9) (TPH2 (Q8IWU9): genes tph1 and tph2) [Winge 2007]; TPH2 (Q8IWU9) [Ogawa 2006, Lopez de Lara 2007, Murphy 2008, Reuter 2007, Lenicov 2007, Clark 2008, Bach-Mizrachi 2008]; borderline patients [Wilson 2008]; TPH1 (P17752), TPH2 (Q8IWU9) (TPH1 (P17752): Han Chinese subjects, gene TPH1 encodes isozyme TPH1; TPH2 (Q8IWU9): Han Chinese subjects, gene TPH2 encoding isozyme TPH2) [Lin 2007]; TPH2 (Q8IWU9) (isozyme TPH2) [Winge 2008, Lim 2007]; isozymes TPH1 and TPH2 [Scheuch 2007]; TPH2 (Q8IWU9) (Caucasian subjects) [Reuter 2008]; TPH2 (Q8IWU9) (gene TPH2) [Canli 2008, Patel 2007]; TPH2 (Q8IWU9) (healthy persons and affective disorder patients from Germany and Russia) [Cichon 2008]; TPH1 (P17752), TPH2 (Q8IWU9) (TPH1 (P17752): TPH1; North European Caucasians, healthy persons and major depression patients, isozyme TPH1; TPH2 (Q8IWU9): North European Caucasians, healthy persons and major depression patients, isozyme TPH2) [Gizatullin 2008]; TPH1 (P17752) (patients with major depression, gene TPH1) [Porter 2008]; isozyme TPH1; isozyme TPH2 [Tenner 2007]; isozymes TPH1 and TPPH2 [Kuhn 2007]; TPH1 (P17752), TPH2 (Q8IWU9) (TPH1 (P17752): isozyme TPH1; isozyme TPH1; TPH2 (Q8IWU9): isozyme TPH2; isozyme TPH2) [Nakamura 2007]; TPH2 (Q8IWU9) (Caucasian individuals) [Haghighi 2008]; TPH2 (Q8IWU9) (alcohol-dependent patients of Caucasian origin from southern Germany) [Zill 2007]; Japanese individuals [Watanabe 2007]; TPH2 (Q8IWU9) (depressive patients, gene TPH2) [Tzvetkov 2008]; TPH1 (P17752) (Korean subjects with major depressive disorder) [Ham 2007]; TPH1 (P17752), TPH2 (Q8IWU9) [Windahl 2009]
Natural substrates and products in Homo sapiens: L-tryptophan + tetrahydropteridine + O2 -> 5-hydroxy-L-tryptophan + dihydropteridine + H2O (initial and uncommited step in the biosynthesis of melatonin) [Martinez 2001]; L-tryptophan + tetrahydropteridine + O2 -> 5-hydroxy-L-tryptophan + dihydropteridine + H2O (rate-determining step of serotonin biosynthesis) [Wang 2002]; L-tryptophan + tetrahydropteridine + O2 -> 5-hydroxy-L-tryptophan + dihydropteridine + H2O (rate-limiting step in biosynthesis of serotonin in brain) [McKinney 2005]; L-tryptophan + (6R)-L-erythro-5,6,7,8-tetrahydrobiopterin + O2 -> 5-hydroxy-L-tryptophan + 4a-hydroxytetrahydrobiopterin (over 300 single nucleotide polymorphisms have been identified and are associated with symptoms ranging from mild hyperphenylalaninemia to severe phenylketonuria) [Zhang 2006]; L-tryptophan + tetrahydrobiopterin + O2 -> 5-hydroxy-L-tryptophan + 4a-hydroxytetrahydrobiopterin (rate-limiting step in the biosynthesis of serotonin, regulation of isozymes TPH1 and TPH2, overview) [Winge 2007]; L-tryptophan + tetrahydrobiopterin + O2 -> 5-hydroxy-L-tryptophan + 4a-hydroxytetrahydrobiopterin (the enzyme is rate limiting in serotonin biosynthesis and important in serotonergic neurotransmission, overview) [Gacek 2008]; alcohol consumption may influence TPH1 and TPH2 expression and regulation [Gacek 2008]; L-tryptophan + tetrahydrobiopterin + O2 -> 5-hydroxy-L-tryptophan + 4a-hydroxytetrahydrobiopterin (TPH is rate-limiting in serotonin biosynthesis) [Wilson 2008, Reuter 2007]; the borderline personality disorder might be partly due to serotonergic dysfunction [Wilson 2008]; L-tryptophan + tetrahydrobiopterin + O2 -> 5-hydroxy-L-tryptophan + 4a-hydroxytetrahydrobiopterin [Lin 2007, Lopez de Lara 2007, Gizatullin 2008, Lenicov 2007, Lim 2007, Tzvetkov 2008, Zhang 2016, Laurent 2017, Goldberg 2016b, Tidemand 2016, Petrassi 2017, Coyle 2016]; L-tryptophan + tetrahydrobiopterin + O2 -> 5-hydroxy-L-tryptophan + 4a-hydroxytetrahydrobiopterin (TPH2 is the first and rate-limiting enzyme in the serotonin biosynthetic pathway) [Lin 2007]; L-tryptophan + tetrahydrobiopterin + O2 -> 5-hydroxy-L-tryptophan + 4a-hydroxytetrahydrobiopterin (rate-limiting step in the synthesis of serotonin) [Winge 2008]; L-tryptophan + tetrahydrobiopterin + O2 -> 5-hydroxy-L-tryptophan + 4a-hydroxytetrahydrobiopterin (TPH2 is the rate-limiting enzyme in brain serotonin/5-hydroxytryptamine biosynthesis) [Scheuch 2007]; TPH2 gene and its 5' upstream region variants may be involved in the predisposition to suicide in major depression disorder, however, may not play a role in impulsive-aggressive behaviors as mediators, overview [Lopez de Lara 2007]
Natural substrates and products in Homo sapiens: L-tryptophan + tetrahydrobiopterin + O2 -> 5-hydroxy-L-tryptophan + 4a-hydroxytetrahydrobiopterin (TPH2 is involved in serotonin biosynthesis, which is involved in behavioural processes, e.g. working memory, overview) [Reuter 2008]; L-tryptophan + tetrahydrobiopterin + O2 -> 5-hydroxy-L-tryptophan + 4a-hydroxytetrahydrobiopterin (TPH2 is the rate-limiting enzyme during 5-hydroxytryptamine synthesis in the brain) [Canli 2008]; additive effects of serotonin transporter and tryptophan hydroxylase-2 gene variation on neural correlates of affective processing, serotonergic regulation of neural processing of affective stimuli with the striatum as a critical site where gene-gene regulation takes place, whole brain analysis for emotional word Stroop task, overview [Canli 2008]; L-tryptophan + tetrahydrobiopterin + O2; comment, then products: TPH2 control 5-hydroxytryptamine, i.e. serotonin, biosynthesis and its deficiency is involved in affective disorders, pathophysiological mechanism, overview 5-hydroxy-L-tryptophan + 4a-hydroxytetrahydrobiopterin [Cichon 2008]; L-tryptophan + tetrahydrobiopterin + O2 -> 5-hydroxy-L-tryptophan + 4a-hydroxytetrahydrobiopterin (TPH2 is rate-limiting in serotonin, i.e. 5-hydroxytryptamine, biosynthesis, serotonin is involved in the pathophysiology of several psychiatric disorders including major depression, MD, overview) [Gizatullin 2008]; L-tryptophan + tetrahydrobiopterin + O2 -> 5-hydroxy-L-tryptophan + 4a-hydroxytetrahydrobiopterin (low tryptophan levels are associated with depression and may arise because of stress, the hypothalamic and peripheral serotonin, i.e.5-hydroxytryptamine-system has a significant role in appetite regulation, possibly a homeostatic mechanism in regulating peripheral TRP levels, overview) [Porter 2008]; L-tryptophan + tetrahydrobiopterin + O2 -> 5-hydroxy-L-tryptophan + 4a-hydroxytetrahydrobiopterin (TPH2 is the rate-limiting enzyme in raphe serotonin biosynthesis, and polymorphisms of TPH2 are implicated in vulnerability to psychiatric disorders) [Patel 2007]; TPH2 expression is part of the developmental program regulated by REST, i.e. the RE-1 silencer of transcription, REST/NRSF is implicated in neurogenesis and transcriptionally regulates a network of genes, overview [Patel 2007]; L-tryptophan + tetrahydrobiopterin + O2 -> 5-hydroxy-L-tryptophan + 4a-hydroxytetrahydrobiopterin (differences in the regulation of isozyme TPH2 versus isozyme TPH1, overview) [Murphy 2008]
Natural substrates and products in Homo sapiens: L-tryptophan + tetrahydrobiopterin + O2 -> 5-hydroxy-L-tryptophan + 4a-hydroxytetrahydrobiopterin (first and rate limiting step in the biosynthesis of the neurotransmitter serotonin) [Tenner 2007]; L-tryptophan + tetrahydrobiopterin + O2 -> 5-hydroxy-L-tryptophan + 4a-hydroxytetrahydrobiopterin (initial and rate-limiting enzyme in the biosynthesis of serotonin) [Kuhn 2007]; L-tryptophan + tetrahydrobiopterin + O2; comment, then products: TPH catalyzes the first step and rate-limiting reaction in the biosynthesis of 5-hydroxytryptamine, i.e. serotonin, and plays a role in brain development, overview 5-hydroxy-L-tryptophan + 4a-hydroxytetrahydrobiopterin [Nakamura 2007]; additional information; comment, then products: 5-hydroxytryptamine is a major modulator of behavior in vertebrates and invertebrates, and deficiencies in the serotonergic system account for several behavioral disorders in humans, 5-hydroxyytryptamine is a major therapeutic target in patients with psychiatric disorders, overview (not stated) [Nakamura 2007]; additional information; comment, then products: 5-hydroxytryptamine is a major modulator of behavior in vertebrates and invertebrates, and deficiencies in the serotonergic system account for several behavioral disorders in humans, 5-hydroxyytryptamine is a major therapeutic target in patients with psychiatric disorders, overview, association of TPH1 with suicidal behavior, TPH1 is involved in brain and serotonergic neuron development, overview (not stated) [Nakamura 2007]; L-tryptophan + tetrahydrobiopterin + O2 -> 5-hydroxy-L-tryptophan + 4a-hydroxytetrahydrobiopterin (the enzyme is responsible for serotonin biosynthesis) [Clark 2008]; L-tryptophan + tetrahydrobiopterin + O2 -> 5-hydroxy-L-tryptophan + 4a-hydroxytetrahydrobiopterin (the enzyme is rate-limiting in serotonin biosynthesis, deficient levels of serotonin are associated with suicide and depression) [Bach-Mizrachi 2008]; localized changes in TPH2 expression in specific subnuclei of the dorsal raphe nucleus suggest that the serotonergic compensatory mechanism in depression and suicide is specifically regulated within the DRN and has implications for regions innervated by this subnucleus, overview [Bach-Mizrachi 2008]; L-tryptophan + tetrahydrobiopterin + O2 -> 5-hydroxy-L-tryptophan + 4a-hydroxytetrahydrobiopterin (brain-specific isozyme TPH2 is the rate-limiting enzyme in serotonin biosynthesis, a truncated enzyme version occurs in brain tissues being the cause of impaired serotonin transmission) [Haghighi 2008]
Natural substrates and products in Homo sapiens: L-tryptophan + tetrahydrobiopterin + O2 -> 5-hydroxy-L-tryptophan + 4a-hydroxytetrahydrobiopterin (the enzyme is rate-limiting in neuronal serotonin biosynthesis, disturbances of the central serotonergic system, due to genetic variations in the TPH2 gene, are involved in the pathophysiology of alcohol dependence and suicidal behavior) [Zill 2007]; L-tryptophan + tetrahydrobiopterin + O2 -> 5-hydroxy-L-tryptophan + 4a-hydroxytetrahydrobiopterin (TPH is the rate-limiting enzyme in the biosynthesis of 5-hydroxytryptamine, i.e. serotonin, possible involvement of the TPH1 218A allele in susceptibility to schizophrenia, overview) [Watanabe 2007]; L-tryptophan + tetrahydrobiopterin + O2 -> 5-hydroxy-L-tryptophan + 4a-hydroxytetrahydrobiopterin (TPH1 is the rate-limiting enzyme in serotonin biosynthesis) [Ham 2007]; association between the tryptophan hydroxylase-1 gene A218C polymorphism and citalopram antidepressant response in a Korean population with major depressive disorder [Ham 2007]
Substrates and products in Homo sapiens: L-tryptophan + 2-amino-4-hydroxy-6,7-dimethyl-5,6,7,8-tetrahydropteridine + O2 <=> ? [Hosoda 1977]; L-tryptophan + tetrahydropteridine + O2 -> 5-hydroxy-L-tryptophan + dihydropteridine + H2O [Hosoda 1977]; L-phenylalanine + (7R)-5,6,7,8-tetrahydrobiopterine + O2 <=> L-tyrosine + dihydropteridine + H2O [Kowlessur 1999]; L-tryptophan + 6-methyl-tetrahydropterin + O2 -> 5-hydroxy-L-tryptophan + 6-methyl-4a-hydroxytetrahydropterin [Kowlessur 1999, Tenner 2007, Kuhn 2007]; L-phenylalanine + tetrahydrobiopterin + O2 <=> L-tyrosine + dihydropterin + H2O [McKinney 2001]; L-tryptophan + (6R)-L-erytho-5,6,7,8-tetrahydrobiopterin + O2 -> 5-hydroxy-L-tryptophan + ? [Wang 2002, McKinney 2005]; L-tryptophan + (6R)-L-erytho-5,6,7,8-tetrahydrobiopterin + O2 -> 5-hydroxy-L-tryptophan + [McKinney 2004]; L-tryptophan + (6R)-L-erythro-5,6,7,8-tetrahydrobiopterin + O2 -> 5-hydroxy-L-tryptophan + 4a-hydroxytetrahydrobiopterin [Hasegawa 2005, Winge 2007, Ogawa 2006, Hong 2007]; L-tryptophan + tetrahydrobiopterin + O2 -> 5-hydroxy-L-tryptophan + 4a-hydroxytetrahydrobiopterin [Winge 2007, Gacek 2008, Wilson 2008, Winge 2008, Scheuch 2007, Reuter 2008, Canli 2008, Cichon 2008, Porter 2008, Patel 2007, Murphy 2008, Reuter 2007, Tenner 2007, Kuhn 2007, Nakamura 2007, Clark 2008, Bach-Mizrachi 2008, Haghighi 2008, Zill 2007, Watanabe 2007, Ham 2007, Windahl 2009, Laurent 2017]; L-tryptophan + tetrahydrobiopterin + O2 TPH2 control 5-hydroxytryptamine, i.e. serotonin, biosynthesis and its deficiency is involved in affective disorders, pathophysiological mechanism, overview; products: 5-hydroxy-L-tryptophan + 4a-hydroxytetrahydrobiopterin [Cichon 2008]; L-tryptophan + tetrahydrobiopterin + O2 TPH catalyzes the first step and rate-limiting reaction in the biosynthesis of 5-hydroxytryptamine, i.e. serotonin, and plays a role in brain development, overview; products: 5-hydroxy-L-tryptophan + 4a-hydroxytetrahydrobiopterin [Nakamura 2007]; 5-hydroxytryptamine is a major modulator of behavior in vertebrates and invertebrates, and deficiencies in the serotonergic system account for several behavioral disorders in humans, 5-hydroxyytryptamine is a major therapeutic target in patients with psychiatric disorders, overview; products: (not stated) [Nakamura 2007]; 5-hydroxytryptamine is a major modulator of behavior in vertebrates and invertebrates, and deficiencies in the serotonergic system account for several behavioral disorders in humans, 5-hydroxyytryptamine is a major therapeutic target in patients with psychiatric disorders, overview, association of TPH1 with suicidal behavior, TPH1 is involved in brain and serotonergic neuron development, overview; products: (not stated) [Nakamura 2007]
Substrates and products in Homo sapiens: residue lying adjacent to substrate is F313, role of F313 in substrate specificity, residue is different from L-phenylalanine 4-hydroxylase [Kino 2009]; L-tryptophan + tetrahydrobiopterin -> 5-hydroxy-L-tryptophan + 4a-hydroxytetrahydrobiopterin [Calvo 2010, Matthes 2010]
Cofactors in Homo sapiens: residue Y235 is involved in cofactor binding, residue is different from L-phenylalanine 4-hydroxylase [Kino 2009]; tetrahydrobiopterin [Windahl 2009, Rotberg 2013]
Metals and ions in Homo sapiens: Fe2+ (not required for full activity) [Hosoda 1977]; Fe2+ (recombinant pineal enzyme contains 0.2-0.3 mol of iron/mol of enzyme) [Kowlessur 1999]; Fe2+ (Fe2+ concentration for half-maximal activation of recombinant N-terminal truncated enzyme: 0.0013 mM) [McKinney 2001]; Ca2+ (activates TPH2 promoter activity) [Lenicov 2007]; Fe2+ [Matthes 2010]
Activators (+) in Homo sapiens: DTT [Winge 2007, Winge 2008, Tenner 2007]; 14-3-3 protein (activates the phosphorylated TPH2) [Winge 2008]; phosphorylation at Ser19 by protein kinase A or Ca2+/calmodulin dependent protein kinase II activates TPH2 by about 30%, high-affinity binding of purified PKA-phosphorylated TPH2 bound to the 14-3-3 proteins gamma , epsilon and BMH1 causes further increased enzyme activity, overview [Winge 2008]; phosphorylation of TPH2 at Ser19 within the regulatory domain of the enzyme by calmodulin-dependent protein kinase II activates the enzyme [Kuhn 2007]
Inhibitors (-) in Homo sapiens: 1,10-phenanthroline (0.0024 mM, 50% inhibition, competitive vs. tryptophan) [Hosoda 1977]; (7R)-5,6,7,8-tetrahydrobiopterin (recombinant pinal enzyme, 2.1 mM, 50% inhibition) [Kowlessur 1999]; L-5-hydroxytryptophan [Kowlessur 1999]; phenylalanine [Kowlessur 1999]; L-erythro-7,8-dihydrobiopterin (recombinant N-terminal truncated enzyme, competitive vs. (6R)-L-erythro-5,6,7,8-tetrahydrobiopterin) [McKinney 2001]; 3,4-methylenedioxymethamphetamine (inactivation of the enzyme) [Martinez 2001]; L-tryptophan (substrate inhibition above 0.07 mM) [Wang 2002]; (6R)-L-erytho-5,6,7,8-tetrahydrobiopterin (TPH2, substrate inhibition) [McKinney 2005]; L-tryptophan (TPH2, substrate inhibition) [McKinney 2005]; (6R)-5,6,7,8-tetrahydrobiopterin [McKinney 2004]; dithiothreitol [McKinney 2004]; Fe2+ [McKinney 2004]; L-tryptophan substrate inhibition above 0.1 mM [McKinney 2004]; no substrate inhibition by (6R)-L-erytho-5,6,7,8-tetrahydrobiopterin [McKinney 2004]; dopamine (50% inhibition at 32 microM) [Winge 2007]; Co2+ (80% inhibition at 0.1 mM) [Ogawa 2006]; L-phenylalanine [Ogawa 2006]; Mn2+ (50% inhibition at 0.01 mM) [Ogawa 2006]; removal of 44 amino acids from the N-terminus of TPH2 results in a 3-4fold increased Vmax, which indicates a strong inhibitory function of this part on the enzymes activity [Tenner 2007]; glucocorticoids inhibits TPH2 expression, the suppression is blocked by mifepristone, i.e. RU-486 [Clark 2008]; citalopram (selective serotonin reuptake inhibitors, like citalopram, exert their activity enhancing the general serotonergic tone, citalopram is the most selective one with little or no affinity for a variety of receptor types, association between gene TPH1 A218C polymorphism and citalopram antidepressant response in a Korean population, overview) [Ham 2007]; 4-(4-amino-6-[methyl[(1R)-1-naphthalen-2-ylethyl]amino]-1,3,5-triazin-2-yl)-L-phenylalanine [Jin 2009]; 4-(4-amino-6-[[(1R)-1-naphthalen-2-ylethyl]amino]-1,3,5-triazin-2-yl)-L-phenylalanine [Jin 2009]; 4-(4-amino-6-[[(1S)-1-naphthalen-2-ylethyl]amino]-1,3,5-triazin-2-yl)-L-phenylalanine [Jin 2009]; 4-(4-amino-6-[[(4'-methylbiphenyl-4-yl)methyl]amino]-1,3,5-triazin-2-yl)-L-phenylalanine [Jin 2009]; 4-(4-amino-6-[[4-(trifluoromethyl)benzyl]amino]-1,3,5-triazin-2-yl)-L-phenylalanine [Jin 2009]; 4-[4-(methylamino)-6-[[(1R)-1-naphthalen-2-ylethyl]amino]-1,3,5-triazin-2-yl]-L-phenylalanine [Jin 2009]; 4-[4-amino-6-(2,2,2-trifluoro-1-naphthalen-2-ylethoxy)-1,3,5-triazin-2-yl]-L-phenylalanine [Jin 2009]
Inhibitors (-) in Homo sapiens: 4-[4-amino-6-(benzylamino)-1,3,5-triazin-2-yl]-L-phenylalanine [Jin 2009]; 4-[4-amino-6-([[4'-(trifluoromethyl)biphenyl-4-yl]methyl]amino)-1,3,5-triazin-2-yl]-L-phenylalanine [Jin 2009]; 4-[4-amino-6-[(1-biphenyl-4-ylethyl)amino]-1,3,5-triazin-2-yl]-L-phenylalanine [Jin 2009]; 4-[4-amino-6-[(1-methyl-1-naphthalen-2-ylethyl)amino]-1,3,5-triazin-2-yl]-L-phenylalanine [Jin 2009]; 4-[4-amino-6-[(1-naphthalen-2-ylpropyl)amino]-1,3,5-triazin-2-yl]-L-phenylalanine [Jin 2009]; 4-[4-amino-6-[(1-tricyclo[3.3.1.1(3,7)]dec-1-ylethyl)amino]-1,3,5-triazin-2-yl]-L-phenylalanine [Jin 2009]; 4-[4-amino-6-[(2,2,2-trifluoro-1-naphthalen-2-ylethyl)amino]-1,3,5-triazin-2-yl]-L-phenylalanine [Jin 2009]; 4-[4-amino-6-[(2-methyl-1-naphthalen-2-ylpropyl)amino]-1,3,5-triazin-2-yl]-L-phenylalanine [Jin 2009]; 4-[4-amino-6-[(3,4-dimethylbenzyl)amino]-1,3,5-triazin-2-yl]-L-phenylalanine [Jin 2009]; 4-[4-amino-6-[(3-methyl-1-naphthalen-2-ylbutyl)amino]-1,3,5-triazin-2-yl]-L-phenylalanine [Jin 2009]; 4-[4-amino-6-[(4-phenoxybenzyl)amino]-1,3,5-triazin-2-yl]-L-phenylalanine [Jin 2009]; 4-[4-amino-6-[(biphenyl-2-ylmethyl)amino]-1,3,5-triazin-2-yl]-L-phenylalanine [Jin 2009]; 4-[4-amino-6-[(biphenyl-3-ylmethyl)amino]-1,3,5-triazin-2-yl]-L-phenylalanine [Jin 2009]; 4-[4-amino-6-[(biphenyl-4-ylmethyl)amino]-1,3,5-triazin-2-yl]-L-phenylalanine [Jin 2009]; 4-[4-amino-6-[(cyclohexylmethyl)amino]-1,3,5-triazin-2-yl]-L-phenylalanine [Jin 2009]; 4-[4-amino-6-[(naphthalen-2-ylmethyl)amino]-1,3,5-triazin-2-yl]-L-phenylalanine [Jin 2009]; 4-[4-morpholin-4-yl-6-[(naphthalen-2-ylmethyl)amino]-1,3,5-triazin-2-yl]-L-phenylalanine [Jin 2009]; 4-[4-[(1-naphthalen-2-ylethyl)amino]-1,3,5-triazin-2-yl]-L-phenylalanine [Jin 2009]; tryptophan (substrate inhibition of the catalytic domain of TPH1) [Windahl 2009]; 4-chloro-L-phenylalanine (irreversible inhibitor) [Matthes 2010]; 4-([(E)-amino[([1,1'-biphenyl]-2-yl)amino]methylidene]carbamoyl)-L-phenylalanine [Goldberg 2016b]; 4-([(E)-amino[([2-(piperidin-1-yl)-6-[(propan-2-yl)oxy]phenyl]methyl)amino]methylidene]carbamoyl)-L-phenylalanine [Goldberg 2016b]; 4-([(E)-amino[([2-(piperidin-1-yl)-6-[2-(trifluoromethyl)phenoxy]phenyl]methyl)amino]methylidene]carbamoyl)-L-phenylalanine [Goldberg 2016b]; 4-([(E)-amino[([2-(piperidin-1-yl)-6-[3-(trifluoromethyl)phenoxy]phenyl]methyl)amino]methylidene]carbamoyl)-L-phenylalanine [Goldberg 2016b]; 4-([(E)-amino[([2-(piperidin-1-yl)-6-[4-(trifluoromethyl)phenoxy]phenyl]methyl)amino]methylidene]carbamoyl)-L-phenylalanine [Goldberg 2016b]

References:
[Hosoda 1977] Hosoda, S.; Nakamura, W.; Takatsuki, K. Properties of tryptophan hydroxylase from human carcinoid tumor (1977), Biochim. Biophys. Acta, 482, 27-34.
[Kowlessur 1999] Kowlessur, D.; Kaufman, S. Cloning and expression of recombinant human pineal tryptophan hydroxylase in Escherichia coli: purification and characterization of the cloned enzyme (1999), Biochim. Biophys. Acta, 1434, 317-330.
[McKinney 2001] McKinney, J.; Teigen, K.; Froystein, N.A.; Salauen, C.; Knappskog, P.M.; Haavik, J.; Martinez, A. Conformation of the substrate and pterin cofactor bound to human tryptophan hydroxylase. Important role of Phe313 in substrate specificity (2001), Biochemistry, 40, 15591-15601.
[Martinez 2001] Martinez, A.; Knappskog, P.M.; Haavik, J. A structural approach into human tryptophan hydroxylase and its implications for the regulation of serotonin biosynthesis (2001), Curr. Med. Chem., 8, 1077-1091.
[Daubner 2002] Daubner, S.C.; Moran, G.R.; Fitzpatrick, P.F. Role of tryptophan hydroxylase Phe313 in determining substrate specificity (2002), Biochem. Biophys. Res. Commun., 292, 639-641.
[Walther 2003a] Walther, D.J.; Bader, M. A unique central tryptophan hydroxylase isoform (2003), Biochem. Pharmacol., 66, 1673-1680.
[Wang 2002] Wang, L.; Erlandsen, H.; Haavik, J.; Knappskog, P.M.; Stevens, R.C. Three-dimensional structure of human tryptophan hydroxylase and its implications for the biosynthesis of the neutrotransmitters serotonin and melatonin (2002), Biochemistry, 41, 12569-12574.
[Slominski 2003] Slominski, A.; Pisarchik, A.; Johansson, O.; Jing, C.; Semak, I.; Slugocki, G.; Wortsman, J. Tryptophan hydroxylase expression in human skin cells (2003), Biochim. Biophys. Acta, 1639, 80-86.
[McKinney 2005] McKinney, J.; Knappskog, P.M.; Haavik, J. Different properties of the central and peripheral forms of human tryptophan hydroxylase (2005), J. Neurochem., 92, 311-320.
[McKinney 2004] McKinney, J.; Knappskog, P.M.; Pereira, J.; Ekern, T.; Toska, K.; Kuitert, B.B.; Levine, D.; Gronenborn, A.M.; Martinez, A.; Haavik, J. Expression and purification of human tryptophan hydroxylase from Escherichia coli and Pichia pastoris (2004), Protein Expr. Purif., 33, 185-194.
[Hasegawa 2005] Hasegawa, H.; Ichiyama, A. Distinctive iron requirement of tryptophan 5-monooxygenase: TPH1 requires dissociable ferrous iron (2005), Biochem. Biophys. Res. Commun., 338, 277-284.
[Zhang 2006] Zhang, X.; Beaulieu, J.M.; Gainetdinov, R.R.; Caron, M.G. Functional polymorphisms of the brain serotonin synthesizing enzyme tryptophan hydroxylase-2 (2006), Cell. Mol. Life Sci., 63, 6-11.
[Winge 2007] Winge, I.; McKinney, J.A.; Knappskog, P.M.; Haavik, J. Characterization of wild-type and mutant forms of human tryptophan hydroxylase 2 (2007), J. Neurochem., 100, 1648-1657.
[Ogawa 2006] Ogawa, S.; Ichinose, H. Effect of metals and phenylalanine on the activity of human tryptophan hydroxylase-2: comparison with that on tyrosine hydroxylase activity (2006), Neurosci. Lett., 401, 261-265.
[Hong 2007] Hong, K.W.; Sugawara, Y.; Hasegawa, H.; Hayasaka, I.; Hashimoto, R.; Ito, S.; Inoue-Murayama, M. A new gain-of-function allele in chimpanzee tryptophan hydroxylase 2 and the comparison of its enzyme activity with that in humans and rats (2007), Neurosci. Lett., 412, 195-200.
[Gacek 2008] Gacek, P.; Conner, T.S.; Tennen, H.; Kranzler, H.R.; Covault, J. Tryptophan hydroxylase 2 gene and alcohol use among college students (2008), Addict. Biol., 13, 440-448.
[Wilson 2008] Wilson, S.T.; Stanley, B.; Brent, D.A.; Oquendo, M.A.; Huang, Y.Y.; Mann, J.J. The tryptophan hydroxylase-1 A218C polymorphism is associated with diagnosis, but not suicidal behavior, in borderline personality disorder (2008), Am. J. Med. Genet., 150B, 202-208.
[Lin 2007] Lin, Y.M.; Chao, S.C.; Chen, T.M.; Lai, T.J.; Chen, J.S.; Sun, H.S. Association of functional polymorphisms of the human tryptophan hydroxylase 2 gene with risk for bipolar disorder in Han Chinese (2007), Arch. Gen. Psychiatry, 64, 1015-1024.
[Winge 2008] Winge, I.; McKinney, J.A.; Ying, M.; DSantos, C.S.; Kleppe, R.; Knappskog, P.M.; Haavik, J. Activation and stabilization of human tryptophan hydroxylase 2 by phosphorylation and 14-3-3 binding (2008), Biochem. J., 410, 195-204.
[Scheuch 2007] Scheuch, K.; Lautenschlager, M.; Grohmann, M.; Stahlberg, S.; Kirchheiner, J.; Zill, P.; Heinz, A.; Walther, D.J.; Priller, J. Characterization of a functional promoter polymorphism of the human tryptophan hydroxylase 2 gene in serotonergic raphe neurons (2007), Biol. Psychiatry, 62, 1288-1294.
[Lopez de Lara 2007] Lopez de Lara, C.; Brezo, J.; Rouleau, G.; Lesage, A.; Dumont, M.; Alda, M.; Benkelfat, C.; Turecki, G. Effect of tryptophan hydroxylase-2 gene variants on suicide risk in major depression (2007), Biol. Psychiatry, 62, 72-80.
[Reuter 2008] Reuter, M.; Esslinger, C.; Montag, C.; Lis, S.; Gallhofer, B.; Kirsch, P. A functional variant of the tryptophan hydroxylase 2 gene impacts working memory: A genetic imaging study (2008), Biol. Psychol., 79, 111-117.
[Canli 2008] Canli, T.; Congdon, E.; Todd Constable, R.; Lesch, K.P. Additive effects of serotonin transporter and tryptophan hydroxylase-2 gene variation on neural correlates of affective processing (2008), Biol. Psychol., 79, 118-125.
[Cichon 2008] Cichon, S.; Winge, I.; Mattheisen, M.; Georgi, A.; Karpushova, A.; Freudenberg, J.; Freudenberg-Hua, Y.; Babadjanova, G.; Van Den Bogaert, A.; Abramova, L.I.; Kapiletti, S.; Knappskog, P.M.; McKinney, J.; Maier, W.; Jamra, R.A.; Schulze, T.G.; Schumacher, J.; Propping, P.; Rietschel, M.; Haavik, J. Brain-specific tryptophan hydroxylase 2 (TPH2): a functional Pro206Ser substitution and variation in the 5'-region are associated with bipolar affective disorder (2008), Hum. Mol. Genet., 17, 87-97.
[Gizatullin 2008] Gizatullin, R.; Zaboli, G.; Joensson, E.G.; Asberg, M.; Leopardi, R. The tryptophan hydroxylase (TPH) 2 gene unlike TPH-1 exhibits no association with stress-induced depression (2008), J. Affect. Disord., 107, 175-179.
[Porter 2008] Porter, R.J.; Mulder, R.T.; Joyce, P.R.; Miller, A.L.; Kennedy, M. Tryptophan hydroxylase gene (TPH1) and peripheral tryptophan levels in depression (2008), J. Affect. Disord., 109, 209-212.
[Patel 2007] Patel, P.D.; Bochar, D.A.; Turner, D.L.; Meng, F.; Mueller, H.M.; Pontrello, C.G. Regulation of tryptophan hydroxylase-2 gene expression by a bipartite RE-1 silencer of transcription/neuron restrictive silencing factor (REST/NRSF) binding motif (2007), J. Biol. Chem., 282, 26717-26724.
[Murphy 2008] Murphy, K.L.; Zhang, X.; Gainetdinov, R.R.; Beaulieu, J.M.; Caron, M.G. A regulatory domain in the N terminus of tryptophan hydroxylase 2 controls enzyme expression (2008), J. Biol. Chem., 283, 13216-13224.
[Reuter 2007] Reuter, M.; Ott, U.; Vaitl, D.; Hennig, J. Impaired executive control is associated with a variation in the promoter region of the tryptophan hydroxylase 2 gene (2007), J. Cogn. Neurosci., 19, 401-408.
[Tenner 2007] Tenner, K.; Walther, D.; Bader, M. Influence of human tryptophan hydroxylase 2 N- and C-terminus on enzymatic activity and oligomerization (2007), J. Neurochem., 102, 1887-1894.
[Kuhn 2007] Kuhn, D.M.; Sakowski, S.A.; Geddes, T.J.; Wilkerson, C.; Haycock, J.W. Phosphorylation and activation of tryptophan hydroxylase 2: identification of serine-19 as the substrate site for calcium, calmodulin-dependent protein kinase II (2007), J. Neurochem., 103, 1567-1573.
[Lenicov 2007] Lenicov, F.R.; Lemonde, S.; Czesak, M.; Mosher, T.M.; Albert, P.R. Cell-type specific induction of tryptophan hydroxylase-2 transcription by calcium mobilization (2007), J. Neurochem., 103, 2047-2057.
[Nakamura 2007] Nakamura, K.; Hasegawa, H. Developmental role of tryptophan hydroxylase in the nervous system (2007), Mol. Neurobiol., 35, 45-54.
[Lim 2007] Lim, J.E.; Pinsonneault, J.; Sadee, W.; Saffen, D. Tryptophan hydroxylase 2 (TPH2) haplotypes predict levels of TPH2 mRNA expression in human pons (2007), Mol. Psychiatry, 12, 491-501.
[Clark 2008] Clark, J.A.; Flick, R.B.; Pai, L.Y.; Szalayova, I.; Key, S.; Conley, R.K.; Deutch, A.Y.; Hutson, P.H.; Mezey, E. Glucocorticoid modulation of tryptophan hydroxylase-2 protein in raphe nuclei and 5-hydroxytryptophan concentrations in frontal cortex of C57/Bl6 mice (2008), Mol. Psychiatry, 13, 498-506.
[Bach-Mizrachi 2008] Bach-Mizrachi, H.; Underwood, M.D.; Tin, A.; Ellis, S.P.; Mann, J.J.; Arango, V. Elevated expression of tryptophan hydroxylase-2 mRNA at the neuronal level in the dorsal and median raphe nuclei of depressed suicides (2008), Mol. Psychiatry, 13, 507-13, 465.
[Haghighi 2008] Haghighi, F.; Bach-Mizrachi, H.; Huang, Y.Y.; Arango, V.; Shi, S.; Dwork, A.J.; Rosoklija, G.; Sheng, H.T.; Morozova, I.; Ju, J.; Russo, J.J.; Mann, J.J. Genetic architecture of the human tryptophan hydroxylase 2 gene: existence of neural isoforms and relevance for major depression (2008), Mol. Psychiatry, 13, 813-820.
[Zill 2007] Zill, P.; Preuss, U.W.; Koller, G.; Bondy, B.; Soyka, M. SNP- and haplotype analysis of the tryptophan hydroxylase 2 gene in alcohol-dependent patients and alcohol-related suicide (2007), Neuropsychopharmacology, 32, 1687-1694.
[Watanabe 2007] Watanabe, Y.; Nunokawa, A.; Kaneko, N.; Someya, T. The tryptophan hydroxylase 1 (TPH1) gene and risk of schizophrenia: a moderate-scale case-control study and meta-analysis (2007), Neurosci. Res., 59, 322-326.
[Tzvetkov 2008] Tzvetkov, M.V.; Brockmoeller, J.; Roots, I.; Kirchheiner, J. Common genetic variations in human brain-specific tryptophan hydroxylase-2 and response to antidepressant treatment (2008), Pharmacogenet. Genomics, 18, 495-506.
[Ham 2007] Ham, B.; Lee, B.; Paik, J.; Kang, R.; Choi, M.; Choi, I.; Lee, M. Association between the tryptophan hydroxylase-1 gene A218C polymorphism and citalopram antidepressant response in a Korean population (2007), Prog. Neuropsychopharmacol. Biol. Psychiatry, 31, 104-107.
[Kino 2009] Kino, K.; Hara, R.; Nozawa, A. Enhancement of L-tryptophan 5-hydroxylation activity by structure-based modification of L-phenylalanine 4-hydroxylase from Chromobacterium violaceum (2009), J. Biosci. Bioeng., 108, 184-189.
[Jin 2009] Jin, H.; Cianchetta, G.; Devasagayaraj, A.; Gu, K.; Marinelli, B.; Samala, L.; Scott, S.; Stouch, T.; Tunoori, A.; Wang, Y.; Zang, Y.; Zhang, C.; David Kimball, S.; Main, A.J.; Ding, Z.M.; Sun, W.; Yang, Q.; Yu, X.Q.; Powell, D.R.; Wilson, A.; Liu, Q.; Shi, Z.C. Substituted 3-(4-(1,3,5-triazin-2-yl)-phenyl)-2-aminopropanoic acids as novel tryptophan hydroxylase inhibitors (2009), Bioorg. Med. Chem. Lett., 19, 5229-5232.
[McKinney 2009] McKinney, J.A.; Turel, B.; Winge, I.; Knappskog, P.M.; Haavik, J. Functional properties of missense variants of human tryptophan hydroxylase 2 (2009), Hum. Mutat., 30, 787-794.
[Windahl 2009] Windahl, M.; Boesen, J.; Karlsen, P.; Christensen, H. Expression, purification and enzymatic characterization of the catalytic domains of human tryptophan hydroxylase isoforms (2009), Protein J., 28, 400-406.
[Calvo 2010] Calvo, A.C.; Scherer, T.; Pey, A.L.; Ying, M.; Winge, I.; McKinney, J.; Haavik, J.; Thoeny, B.; Martinez, A. Effect of pharmacological chaperones on brain tyrosine hydroxylase and tryptophan hydroxylase 2 (2010), J. Neurochem., 114, 853-863.
[Matthes 2010] Matthes, S.; Mosienko, V.; Bashammakh, S.; Alenina, N.; Bader, M. Tryptophan hydroxylase as novel target for the treatment of depressive disorders (2010), Pharmacology, 85, 95-109.
[Rotberg 2013] Rotberg, B.; Kronenberg, S.; Carmel, M.; Frisch, A.; Brent, D.; Zalsman, G.; Apter, A.; Weizman, A. Additive effects of 5-HTTLPR (serotonin transporter) and tryptophan hydroxylase 2 G-703T gene polymorphisms on the clinical response to citalopram among children and adolescents with depression and anxiety disorders (2013), J. Child Adolesc. Psychopharmacol., 23, 117-122.
[Zhang 2016] Zhang, S.; Hinck, C.S.; Fitzpatrick, P.F. The regulatory domain of human tryptophan hydroxylase 1 forms a stable dimer (2016), Biochem. Biophys. Res. Commun., 476, 457-461 .
[Laurent 2017] Laurent, L.; Deroy, K.; St-Pierre, J.; Cote, F.; Sanderson, J.T.; Vaillancourt, C. Human placenta expresses both peripheral and neuronal isoform of tryptophan hydroxylase (2017), Biochimie, 140, 159-165 .
[Goldberg 2016b] Goldberg, D.R.; De Lombaert, S.; Aiello, R.; Bourassa, P.; Barucci, N.; Zhang, Q.; Paralkar, V.; Stein, A.J.; Valentine, J.; Zavadoski, W. Discovery of acyl guanidine tryptophan hydroxylase-1 inhibitors (2016), Bioorg. Med. Chem. Lett., 26, 2855-2860 .
[Tidemand 2016] Tidemand, K.; Christensen, H.; Hoeck, N.; Harris, P.; Boesen, J.; Peters, G. Stabilization of tryptophan hydroxylase 2 by L-phenylalanine-induced dimerization (2016), FEBS Open Bio, 6, 987-999 .
[Petrassi 2017] Petrassi, M.; Barber, R.; Be, C.; Beach, S.; Cox, B.; DSouza, A.M.; Duggan, N.; Hussey, M.; Fox, R.; Hunt, P.; Jarai, G.; Kosaka, T.; Oakley, P.; Patel, V.; Press, N.; Rowlands, D.; Scheufler, C.; Schmidt, O.; Srinivas, H.; Turner, M.; Turner, R.; Westwick, J.; Wolfreys, A.; Pathan, N.; Watson, S.; Thomas, M. Identification of a novel allosteric inhibitory site on tryptophan hydroxylase 1 enabling unprecedented selectivity over all related hydroxylases (2017), Front. Pharmacol., 8, 240 .
[Coyle 2016] Coyle, D.; Murphy, J.M.; Doyle, B.; ODonnell, A.M.; Gillick, J.; Puri, P. Altered tryptophan hydroxylase 2 expression in enteric serotonergic nerves in Hirschsprungs-associated enterocolitis (2016), World J. Gastroenterol., 22, 4662-4672 .